MNXR130093: lactoylglutathione lyase

Reaction: (R)-S-Lactoylhomoglutathione = Homoglutathione-methylglyoxal hemithioacetal
Not balanced or not checked.
Compounds:
- (R)-S-Lactoylhomoglutathione (MNXM165348; sabiorkM:25903)
- Homoglutathione-methylglyoxal hemithioacetal (MNXM167937; sabiorkM:25881)
EC numbers: 4.4.1.5 (lactoylglutathione lyase)

The same reaction in each source database:
- SABIO-RK 10841: Homoglutathione-methylglyoxal hemithioacetal = (R)-S-Lactoylhomoglutathione
